EC 2.3.2.2: gamma-glutamyltransferase (BRENDA) (part 4 of 15)
Reaction: a (5-L-glutamyl)-peptide + an amino acid = a peptide + a 5-L-glutamyl amino acid
Subunits in Homo sapiens: dimer (1 * 38000 + 1 * 14000, SDS-PAGE) [Yoshida 1990]; dimer (1 * 61000 + 1 * 27000, SDS-PAGE) [Masuike 1982]; the active site resides on the small subunit [Shaw 1983a]; dimer (1 * 53000 + 1 * 20000, papain-solubilized, SDS-PAGE) [Takahashi 1981]; dimer (1 * 62000 + 1 * 20000, SDS-PAGE) [Takahashi 1981]; protease solubilization leads to a reduced MW of the larger subunit [Takahashi 1981]; dimer (1 * 57000 + 1 * 21000, SDS-PAGE, presence of urea, 2-mercaptoethanol) [Miller 1976]; dimer (1 * 62000 + 1 * 22000, SDS-PAGE) [Tate 1977]; dimer (1 * 64000 + 1 * 29000, SDS-PAGE) [Yamashita 1989]; dimer (1 * 150000 + 1 * 95000, SDS-PAGE) [Abe 1991]; dimer (1 * 47000 + 1 * 22000, SDS-PAGE) [Huseby 1977]; x * 43000-44000 + x * 24000, wild-type and mutant enzyme, SDS-PAGE [Ikeda 1995]; heterodimer (1 * 64000 + 1 * 22000, isoform GGT1, SDS-PAGE) [Wickham 2011]; heterodimer (1 * 64000 + 1 * 25000, isoform GGT5, SDS-PAGE) [Wickham 2011]; heterodimer (1 * 64000 + 1 * 22000, SDS-PAGE) [West 2011]; heterodimer [Balakrishna 2014a, Fornaciari 2014, Kamiyama 2016]; x * 41500, heavy subunit of isoform GGT5, SDS-PAGE [Hanigan 2015]
Molecular weight in Homo sapiens: 14000 Da (1 * 38000 + 1 * 14000, SDS-PAGE) [Yoshida 1990]; 38000 Da (1 * 38000 + 1 * 14000, SDS-PAGE) [Yoshida 1990]; 54000 Da (gel filtration) [Yoshida 1990]; enzyme from kidney, native MW: 79000 and 105000 [Arai 1990]; 78000 Da (seminal plasma, prostate, testis) [Arai 1990]; 110000 Da (bromelain-solubilized) [Sugimoto 1984]; 210000 Da (Triton X-100 solubilized) [Sugimoto 1984]; 200000 Da (Triton X-100 solubilized) [Vesely 1984]; 27000 Da (1 * 61000 + 1 * 27000, SDS-PAGE) [Masuike 1982]; 61000 Da (1 * 61000 + 1 * 27000, SDS-PAGE) [Masuike 1982]; 90000 Da (gel filtration) [Masuike 1982, Miller 1976]; multiple forms of different molecular weights [Echetebu 1982]; 80000 Da (bile enzyme, gel filtration) [Echetebu 1982]; 160000 Da (liver enzyme, gel filtration) [Echetebu 1982]; 300000 Da (serum enzyme, gel filtration) [Echetebu 1982]; 90000 Da (PAGE) [Tsuji 1980]; 98000 Da (Triton X-100-solubilized, PAGE) [Tsuji 1980]; 86000 Da [Shaw 1983a]; amino acid composition [Takahashi 1981, Miller 1976, Tate 1977, Abe 1991]; in the presence of Triton X-100: molecular aggregation [Takahashi 1981, Miller 1976]; protease solubilized enzymes have a reduced MW [Takahashi 1981]; 20000 Da (1 * 53000 + 1 * 20000, papain-solubilized, SDS-PAGE) [Takahashi 1981]; 20000 Da (1 * 62000 + 1 * 20000, SDS-PAGE) [Takahashi 1981]; 53000 Da (1 * 53000 + 1 * 20000, papain-solubilized, SDS-PAGE) [Takahashi 1981]; 62000 Da (1 * 62000 + 1 * 20000, SDS-PAGE) [Takahashi 1981]; 71000 Da (papain-solubilized, gel filtration) [Takahashi 1981]; 82000 Da (papain-solubilized enzyme, gel filtration) [Takahashi 1981]; 160000 Da (Triton X-100 solubilized, gel filtration) [Takahashi 1981]; 21000 Da (1 * 57000 + 1 * 21000, SDS-PAGE, presence of urea, 2-mercaptoethanol) [Miller 1976]; 57000 Da (1 * 57000 + 1 * 21000, SDS-PAGE, presence of urea, 2-mercaptoethanol) [Miller 1976]; 22000 Da (1 * 62000 + 1 * 22000, SDS-PAGE) [Tate 1977]; 62000 Da (1 * 62000 + 1 * 22000, SDS-PAGE) [Tate 1977]; 86000 Da (gel filtration) [Tate 1977]; 29000 Da (1 * 64000 + 1 * 29000, SDS-PAGE) [Yamashita 1989]; 64000 Da (1 * 64000 + 1 * 29000, SDS-PAGE) [Yamashita 1989]; immunological characterization [Abe 1991]; 95000 Da (1 * 150000 + 1 * 95000, SDS-PAGE) [Abe 1991]; 150000 Da (1 * 150000 + 1 * 95000, SDS-PAGE) [Abe 1991]; 250000 Da (gel filtration in the presence of Triton X-100) [Abe 1991]; 500000 Da (gel filtration without Triton X-100) [Abe 1991]; 22000 Da (1 * 47000 + 1 * 22000, SDS-PAGE) [Huseby 1977]
Molecular weight in Homo sapiens: 47000 Da (1 * 47000 + 1 * 22000, SDS-PAGE) [Huseby 1977]; 90000 Da [Huseby 1977]; 110000 Da (gel filtration) [Huseby 1977]; 24000 Da (x * 43000-44000 + x * 24000, wild-type and mutant enzyme, SDS-PAGE) [Ikeda 1995]; amino acid sequence alignment, enzyme gene family [Storozhenko 2002]; 22000 Da (1 * 64000 + 1 * 22000, isoform GGT1, SDS-PAGE) [Wickham 2011]; 25000 Da (1 * 64000 + 1 * 25000, isoform GGT5, SDS-PAGE) [Wickham 2011]; 64000 Da (1 * 64000 + 1 * 22000, isoform GGT1, SDS-PAGE) [Wickham 2011]; 64000 Da (1 * 64000 + 1 * 25000, isoform GGT5, SDS-PAGE) [Wickham 2011]; 22000 Da (1 * 64000 + 1 * 22000, SDS-PAGE) [West 2011]; 64000 Da (1 * 64000 + 1 * 22000, SDS-PAGE) [West 2011]; 41500 Da (x * 41500, heavy subunit of isoform GGT5, SDS-PAGE) [Hanigan 2015]; 70000 Da (there are four enzyme fractions in plasma of healthy subjects, named big-GGT, medium-GGT, small-GGT and free-GGT, with molecular weight corresponding to 2000, 1000, 250, and 70 kDa, respectively) [Fornaciari 2014]; 250000 Da (there are four enzyme fractions in plasma of healthy subjects, named big-GGT, medium-GGT, small-GGT and free-GGT, with molecular weight corresponding to 2000, 1000, 250, and 70 kDa, respectively) [Fornaciari 2014]; 1000000 Da (there are four enzyme fractions in plasma of healthy subjects, named big-GGT, medium-GGT, small-GGT and free-GGT, with molecular weight corresponding to 2000, 1000, 250, and 70 kDa, respectively) [Fornaciari 2014]; 2000000 Da (there are four enzyme fractions in plasma of healthy subjects, named big-GGT, medium-GGT, small-GGT and free-GGT, with molecular weight corresponding to 2000, 1000, 250, and 70 kDa, respectively) [Fornaciari 2014]
pH optimum in Homo sapiens: pI: 6.0 [Yoshida 1990]; 8.2-8.5 [Yoshida 1990]; 8.2-8.5 (enzyme from seminal plasma, kidney, prostate, and testis) [Arai 1990]; pI: 3.4-3.45 [Sugimoto 1984]; 8.6 (L-Glu-4-nitroanilide + glycylglycine) [Rambabu 1982]; 9.4 (L-Glu-4-nitroanilide + L-Glu-4-nitroanilide) [Rambabu 1982]; 7.9 [Shaw 1983b]; 8 [Takahashi 1981]; pI: 4.5 [Miller 1976]; 8 (assay at) [Miller 1976, Ikeda 1995, Ikeda 1996]; 8.2 [Miller 1976, Sener 2005]; several isozymic forms with different content of sialic acid [Tate 1977]; 7.6 (assay at) [Huseby 1977]; 8.1 [Indirani 1977]; pI: 4.2, liver enzyme [Ohta 1993]; pIs of 6 isoforms in hepatic cellular carcinoma [Ohta 1993]
pH range in Homo sapiens: 7-9 [Indirani 1977]; 6.5-9 (pH 6.5: about 50% of maximal activity, pH 9.0: about 90% of maximal activity) [Sener 2005]
Temperature optimum in Homo sapiens: 30 °C (assay at) [Shaw 1983b]; 37 °C (assay at) [Takahashi 1981, Miller 1976, Tate 1977, Abe 1991, Huseby 1977, Indirani 1977, Minato 1979, Ikeda 1995, Ikeda 1996]; 37 °C [Sener 2005]; 37 assay at [Milito 2019]
Thermal stability in Homo sapiens: 56 °C (30 min, 42% loss of activity) [Sener 2005]; 37-77 °C (in both the transpeptidation and hydrolysis reactions, wild type enzyme exhibits full activity up to 47°C. At temperatures greater than 62°C, the wild type enzyme is rendered completely inactive) [West 2011]
Stability in Homo sapiens: PMSF stabilizes [Rambabu 1982]
Storage in Homo sapiens: 2-8°C, 7 days [Wahlefeld 1983]; -80°C, 9 months [Shaw 1983b]; 4°C, at least 5 days [Shaw 1983b]; 4°C, t1/2: 2 months [Miller 1976]; -30°C, freeze-dried, at least 3 months [Abe 1991]
Cloning in Homo sapiens: expression of wild-type and mutant lacking the putative signal sequence/anchor domain, amino acid 1-27, in Spodoptera frugiperda Sf21 cells via baculovirus infection [Ikeda 1995]; expression of recombinant wild-type and mutants in Spodoptera frugiperda Sf21 cells via baculovirus infection [Ikeda 1996]; transfection of Me665/2/21 human melanoma cell, DU145 human prostatic carcinoma cell, and BEAS-2B human bronchial epithelial cell [Franzini 2009]; transfection of Me665/2 cell [Giommarelli 2009]; expression in mouse fibroblast [King 2009]; transfection of human melanoma cell [Corti 2009]; expressed in Pichia pastoris [Wickham 2011]; expressed in Pichia pastoris and in HEK-293 cells [West 2011]; gene ggt, recombinant expression of wild-type and K562S mutant enzymes in Spodoptera frugiperda Sf9 cells via baculovirus transfection method [Kamiyama 2016]
Purification in Homo sapiens: from seminal plasma, kidney, prostate, and testis [Arai 1990]; partial from pancreas and pancreatic carcinoma and pancreatic carcinoma cell line HPC-Y1 [Sugimoto 1984]; partial [Vesely 1984, Huseby 1977]; partial from liver [Echetebu 1982, Tsuji 1980]; Triton X-100 solubilized liver enzyme is hydrophobic, papain-solubilized liver enzyme is hydrophilic [Tsuji 1980]; partial from bile [Indirani 1977]; from normal and cirrhotic liver and 6 isoforms from serum of patients with cellular hepatic carcinoma [Ohta 1993]; recombinant wild-type and mutants from Sf21 insect cells [Ikeda 1995, Ikeda 1996]
Application in Homo sapiens: medicine (the use short, simple questionnaires, combined with that of low-cost biochemical markers, such as gamma-glutamyltransferase, can serve as an initial screening for alcohol-related problems, especially for employees in hazardous occupations) [do Amaral 2008]; medicine (gamma-glutamyltransferase is positively associated with incident coronary heart disease and stroke in both women and men in European populations and among self-reported nondrinkers. Therefore, gamma-glutamyltransferase levels probably also reflect other biological processes or indeed lifestyle or dietary behaviors that are linked to cardiovascular disease) [Fraser 2007a]; medicine (a longitudinal increase in GGT, independently of baseline GGT and even within its normal range, significantly increases risk of fatal cardiovascular disease) [Strasak 2008a]; medicine (elevated GGT is significantly associated with increased cancer risk in men) [Strasak 2008b]; medicine (gamma-glutamyltransferase might be an additional marker of arterial stiffness, especially in men, though the relationship with arterial stiffness is very weak) [Song 2007]; analysis (plasma layer stratification might occur in primary lithium-heparin tubes for a limited number of routine clinical chemistry tests, introducing a statistically significant bias in the measurement of gamma-glutamyltransferase, lactate dehydrogenase, triglycerides and C-reactive protein in the upper vs. the bottom section. When delayed testing is necessary for these parameters, plasma should be separated after centrifugation and appropriately mixed before delayed/repeated analysis or aliquoting) [Salvagno 2008]; medicine (GSTM1- and GSTM1-/GSTT1- genotypes may be a genetic risk factor for the increase of GGT in Japanese epileptic patients treated with valproic acid patients. It is not possible to clarify whether the GGT increase is caused by valproic acid-induced hepatotoxicity or not) [Fukushima 2008]; medicine (gamma-glutamyltransferase levels may be a surrogate marker of insulin resistance, inflammation and metabolic syndrome) [Lee 2008a]; medicine (GGT, a predictor of type 2 diabetes, is associated with a risk of incident metabolic syndrome) [Andre 2007]; medicine (the modest elevation of GGT in overweight children may be of pathophysiological importance in the long term) [Botton 2007]; medicine (serum GGT is specifically associated with the visceral fat area, but not with the subcutaneous fat area, suggests that the serum GGT may be useful as a convenient indicator of visceral fat area in the clinical treatment of obesity) [Iwasaki 2008]
Application in Homo sapiens: medicine (level of GGT may be a useful marker to determine appropriate amounts of drinking for individuals) [Hashimoto 2008]; medicine gamma-glutamyltransferase is associated with mortality in both men and women, especially in patients younger than 30 years. Even high-normal gamma-glutamyltransferase is a risk factor for all-cause mortality [Sattar 2008]; medicine (gender-specific clusters including mean corpuscular erythrocyte volume, carbohydrate-deficient transferrin, gamma-glutamyltransferase, homocysteine and folate led to an increase in sensitivity compared to single laboratory markers. This is a reliable help to identify patients with regular heavy drinking in clinical practice which might prevent further complications) [Rinck 2007]; medicine (serum GGT within its normal range can predict cardiovascular diseases mortality in those aged less than 70 years, but may have limited usefulness for risk assessment in older adults) [Lee 2008c]; medicine (habitual coffee consumption is associated with lower incidence of type II diabetes particularly in those with higher baseline serum GGT levels) [Bidel 2008]; analysis (gamma-glutamyltransferase can be used as a marker related with oxidative stress) [Takigawa 2008]; medicine (high serum gamma-glutamyltransferase is associated with an increased risk of liver cancer) [Hu 2008]; analysis (assays for gamma-glutamyl transferase (GGT1) activity in blood are widely used in a clinical setting to measure tissue damage) [Heisterkamp 2008]; medicine high gamma-glutamyltransferase levels significantly increased cancer risk in women [Strasak 2008c]; medicine (gamma-glutamyltransferase is confirmed as independent risk factor in patients with established coronary artery disease. gamma-Glutamyltransferase, C-reactive protein, fasting glucose show an additive prognostic value, whereas low values of these biomarkers identify a subset of patients with the lowest risk of cardiac death) [Emdin 2008]; analysis (GGT level is a good predictor of low coronary flow reserve at the receiver-operating characteristic curve) [Caliskan 2007]; medicine (retreatment with PegIFN-alpha-2b and ribavirin for a minimum of 48 weeks should be considered in all patients with chronic hepatitis C unresponsive to previous IFN-based therapies. Baseline gamma-glutamyltransferase values and rapid virological response are highly predictive for retreatment outcome) [Bergmann 2007]; medicine (the early detection of alcohol consumption (EDAC) test shows better performance than gamma-glutamyltransferase to detect heavy drinking in a large population of males and females) [Harasymiw 2007]
Application in Homo sapiens: medicine (gamma-glutamyltransferase is a strong predictor of metabolic syndrome. Lipid peroxide measured by tert-butyl hydroperoxide-initiated chemiluminescence and gamma-glutamyltransferase activity are reliable markers of oxidative stress in this syndrome) [Simao 2008]; medicine (gamma-glutamyltransferase is a useful as an indirect marker of liver disease) [Souza 2008]; medicine (elevated gamma-glutamyltransferase is associated with significantly increased risk of stroke, fatal coronary heart disease events and cardiovascular disease mortality independent of established cardiovascular disease risk factors and may be a useful additional marker for long-term cardiovascular disease) [Wannamethee 2008]; medicine (GGT levels are higher in patients with coronary artery disease than in control. GGT activity and c-reactive protein levels are higher, left ventricular ejection fraction is lower in patients with acute coronary syndrome compared with stable coronary artery disease group. The increased GGT activity is related to left ventricular function, clinical stability, and inflammatory activity rather than the severity of coronary artery disease. Measurement of GGT activity may be useful in predicting cardiovascular risk) [Demircan 2009]; medicine (study on the association between gamma-GT and disability pension in a cohort of construction workers. gamma-GT is a strong risk indicator of all-cause occupational disability even at levels of gamma-GT in the normal range and is in particular associated with disability pension due to diseases of the digestive system, musculoskeletal disorders, cardiovascular, and mental diseases) [Claessen 2010]; medicine (the enzyme level in the serum is a marker for liver function) [Balakrishna 2014a]; drug development development of 5-thiohistidine derivatives as therapeutics for GGT-positive tumors [Milito 2019]; medicine development of 5-thiohistidine derivatives as therapeutics for GGT-positive tumors [Milito 2019]
Names used in Homo sapiens: GGT [Arai 1990, Sener 2005, do Amaral 2008, Franzini 2008a, Giral 2008, Shankar 2008, Strasak 2008b, Lippi 2007, Lee 2008a, Andre 2007, Botton 2007, Kang 2007, Iwasaki 2008, Lee 2008b, Giommarelli 2008, Lee 2008c, Yavuz 2008, Caliskan 2007, Simao 2008, Puukka 2007, West 2011, Balakrishna 2014a, Fornaciari 2014, Kamiyama 2016, Watanabe 2017]; GGT [Milito 2019]; gammaGT [Iciek 2007]; gamma-glutamyl transpeptidase [Han 2007, Trachtenberg 2008, Wickham 2011, West 2011, Kamiyama 2016, Watanabe 2017, Milito 2019]; GGT1 [Heisterkamp 2008]; GGT5 [Heisterkamp 2008, Hanigan 2015]; GGTLA1 (formerly) [Heisterkamp 2008]; gamma-GT [Trachtenberg 2008]; GGT1 (isoform) [Wickham 2011]; GGT5 (isoform) [Wickham 2011]; (5-L-glutamyl) peptide: amino-acid 5-glutamyl transferase [Balakrishna 2014a]; gamma-glutamyl transferases [Balakrishna 2014a]; gamma-glutamyl transferase 5 [Hanigan 2015]; gamma-glutamyl transpeptidase-1 [Wisnewski 2016]; GGT-1 [Wisnewski 2016]; cf. EC 3.4.19.13 [Kamiyama 2016]; HGGT [Milito 2019]; More cf. EC 3.4.19.13 [Milito 2019]
pH Optimum in Homo sapiens: 7.4 assay at [Milito 2019]

References:
[Yoshida 1990] Yoshida, K.I.; Arai, K.; Kobayashi, N.; Saitoh, H. Purification and properties of gamma-glutamyl transpeptidase from human testis (1990), Andrologia, 22, 239-246.
[Arai 1990] Arai, K.; Yoshida, K.; Komoda, T.; Sakagishi, Y. Comparative studies on the properties of purified gamma-glutamyl transferase from human reproductive system and the kidney (1990), Clin. Biochem., 23, 105-112.
[Sugimoto 1984] Sugimoto, M.; Yamaguchi, N.; Keiichi, K. Characterization of gamma-GTP in a human pancreatic cancer cell line (1984), Gastroenterol. Jpn., 19, 227-231.
[Vesely 1984] Vesely, J.; Cernoch, M. Solubilization and some properties of gamma-glutamyltransferase from human brain microvessels (1984), Neurochem. Res., 9, 927-934.
[Rambabu 1982] Rambabu, K.; Pattabiraman, T.N. Studies on the properties of the variants of gamma-glutamyl transpeptidase in human urine (1982), J. Biosci., 4, 287-294.
[Masuike 1982] Masuike, M.; Ogawa, M.; Kosaki, G.; Minamiura, N.; Yamamoto, T. Purification and characterization of gamma-glutamyl transpeptidase from human pancreas (1982), Enzyme, 27, 163-170.
[Echetebu 1982] Echetebu, Z.O.; Moss, D.W. Multiple forms of human gamma-glutamyltransferase: preparation and characterization of different molecular weight fractions (1982), Enzyme, 27, 1-8.
[Tsuji 1980] Tsuji, A.; Matsuda, Y.; Katunuma, N. Characterization of human serum gamma-glutamyltranspeptidase (1980), Clin. Chim. Acta, 104, 361-364.
[Shaw 1983a] Shaw, L.M. gamma-Glutamyltransferase. (gamma-Glutamyl)-peptide:amino acid gamma-glutamyltransferase, EC 2.3.2.2. 1. General (1983), Methods Enzym. Anal. , 3rd Ed. (Bergmeyer, H. U. , ed. ), 3, 349-352.
[Wahlefeld 1983] Wahlefeld, A.W.; Bergmeyer, H.U. gamma-Glutamyltransferase. (gamma-Glutamyl)-peptide:amino acid gamma-glutamyltransferase, EC 2.3.2.2. 2. Routine method (1983), Methods Enzym. Anal. , 3rd Ed. (Bergmeyer, H. U. , ed. ), 3, 352-356.
[Shaw 1983b] Shaw, L.M.; Stromme, J.H. gamma-Glutamyltransferase. (gamma-Glutamyl)-peptide:amino acid gamma-glutamyltransferase, EC 2.3.2.2. 3. IFCC reference method (provisional) (1983), Methods Enzym. Anal. , 3rd Ed. (Bergmeyer, H. U. , ed. ), 3, 357-364.
[Takahashi 1981] Takahashi, S.; Zukin, R.S.; Steinman, H.M. gamma-Glutamyl transpeptidase from WI-38 fibroblasts: purification and active site modification studies (1981), Arch. Biochem. Biophys., 207, 87-95.
[Miller 1976] Miller, S.P.; Awasthi, Y.C.; Srivastava, S.K. Studies of human kidney gamma-glutamyl transpeptidase. Purification and structural, kinetic and immunological properties (1976), J. Biol. Chem., 251, 2271-2278.
[Tate 1977] Tate, S.S.; Ross, M.E. Human kidney gamma-glutamyl transpeptidase. Catalytic properties, subunit structure, and localization of the gamma-glutamyl binding site on the light subunit (1977), J. Biol. Chem., 252, 6042-6045.
[Yamashita 1989] Yamashita, K.; Totani, K.; Iwaki, Y.; Takamisawa, I.; Tateishi, N.; Higashi, T.; Sakamoto, Y.; Kobata, A. Comparative study of the sugar chains of gamma-glutamyltranspeptidases purified from human hepatocellular carcinoma and from human liver (1989), J. Biochem., 105, 728-735.
[Abe 1991] Abe, S.; Kochi, H.; Hiraiwa, K. Purification and immunological characterization of a new form of gamma-glutamyltransferase of human semen (1991), Biochim. Biophys. Acta, 1077, 259-264.
[Huseby 1977] Huseby, N. Purification and some properties of gamma-glutamyltransferase from human liver (1977), Biochim. Biophys. Acta, 483, 46-56.
[Indirani 1977] Indirani, N.; Hill, P.G. Partial purification and some properties of gamma-glutamyl transpeptidase from human bile (1977), Biochim. Biophys. Acta, 483, 57-62.
[Minato 1979] Minato, S. Isolation of anthglutin, an inhibitor of gamma-glutamyl transpeptidase from Penicillum oxalicum (1979), Arch. Biochem. Biophys., 192, 235-240.
[Ohta 1993] Ohta, H.; Sawabu, N.; Kawakami, H.; Watanabe, H.; Ozaki, K.; Toya, D.; Hattori, N. Characterization of g-glutamyltranspeptidase from human hepatocellular carcinoma, compared with enzymes from normal liver and cirrhotic liver (1993), Clin. Chim. Acta, 214, 83-92.
[Ikeda 1995] Ikeda, Y.; Fujii, J.; Taniguchi, N.; Meister, A. Expression of an active glycosylated human gamma-glutamyl transpeptidase mutant that lacks a membrane anchor domain (1995), Proc. Natl. Acad. Sci. USA, 92, 126-130.
[Ikeda 1996] Ikeda, Y.; Fujii, J.; Taniguchi, N. Effects of substitutions of the conserved histidine residues in human gamma-glutamyl transpeptidase (1996), J. Biochem., 119, 1166-1170.
[Storozhenko 2002] Storozhenko, S.; Belles-Boix, E.; Babiychuk, E.; Herouart, D.; Davey, M.W.; Slooten, L.; Van Montagu, M.; Inze, D.; Kushnir, S. gamma-Glutamyl transpeptidase in transgenic tobacco plants. Cellular localization, processing, and biochemical properties (2002), Plant Physiol., 128, 1109-1119.
[Sener 2005] Sener, A.; Yardimci, T. Activity determination, kinetic analyses and isoenzyme identification of gamma glutamyltransferase in human neutrophils (2005), J. Biochem. Mol. Biol., 38, 343-349.
[Iciek 2007] Iciek, M.; Chwatko, G.; Rokita, H.; Bald, E.; Wlodek, L. The effects of modulation of gamma-glutamyl transpeptidase activity in HepG2 cells on thiol homeostasis and caspase-3-activity (2007), Biochim. Biophys. Acta, 1773, 201-208.
[do Amaral 2008] do Amaral, R.A.; Malbergier, A. Effectiveness of the CAGE questionnaire, gamma-glutamyltransferase and mean corpuscular volume of red blood cells as markers for alcohol-related problems in the workplace (2008), Addict. Behav., 33, 772-781.
[Franzini 2008a] Franzini, M.; Bramanti, E.; Ottaviano, V.; Ghiri, E.; Scatena, F.; Barsacchi, R.; Pompella, A.; Donato, L.; Emdin, M.; Paolicchi, A. A high performance gel filtration chromatography method for gamma-glutamyltransferase fraction analysis (2008), Anal. Biochem., 374, 1-6.
[Fraser 2007a] Fraser, A.; Harris, R.; Sattar, N.; Ebrahim, S.; Smith, G.D.; Lawlor, D.A. gamma-Glutamyltransferase is associated with incident vascular events independently of alcohol intake: analysis of the British womens heart and health study and meta-analysis (2007), Arterioscler. Thromb. Vasc. Biol., 27, 2729-2735.
[Strasak 2008a] Strasak, A.M.; Kelleher, C.C.; Klenk, J.; Brant, L.J.; Ruttmann, E.; Rapp, K.; Concin, H.; Diem, G.; Pfeiffer, K.P.; Ulmer, H.; Ulmer, H. Longitudinal change in serum gamma-glutamyltransferase and cardiovascular disease mortality: a prospective population-based study in 76,113 Austrian adults (2008), Arterioscler. Thromb. Vasc. Biol., 28, 1857-1865.
[Giral 2008] Giral, P.; Jacob, N.; Dourmap, C.; Hansel, B.; Carrie, A.; Bruckert, E.; Girerd, X.; Chapman, M.J. Elevated gamma-glutamyltransferase activity and perturbed thiol profile are associated with features of metabolic syndrome (2008), Arterioscler. Thromb. Vasc. Biol., 28, 587-593.
[Shankar 2008] Shankar, A.; Li, J.; Klein, B.E.; Javier Nieto, F.; Klein, R. Serum gamma-glutamyltransferase level and peripheral arterial disease (2008), Atherosclerosis, 199, 102-109.
[Han 2007] Han, L.; Hiratake, J.; Kamiyama, A.; Sakata, K. Design, synthesis, and evaluation of gamma-phosphono diester analogues of glutamate as highly potent inhibitors and active site probes of gamma-glutamyl transpeptidase (2007), Biochemistry, 46, 1432-1447.
[Strasak 2008b] Strasak, A.M.; Rapp, K.; Brant, L.J.; Hilbe, W.; Gregory, M.; Oberaigner, W.; Ruttmann, E.; Concin, H.; Diem, G.; Pfeiffer, K.P.; Ulmer, H.; Ulmer, H. Association of gamma-glutamyltransferase and risk of cancer incidence in men: a prospective study (2008), Cancer Res., 68, 3970-3977.
[Song 2007] Song, S.H.; Kwak, I.S.; Kim, Y.J.; Kim, S.J.; Lee, S.B.; Lee, D.W.; Lee, B.E. Can gamma-glutamyltransferase be an additional marker of arterial stiffness? (2007), Circ. J., 71, 1715-1720.
[Salvagno 2008] Salvagno, G.L.; Lippi, G.; Montagnana, M.; Brocco, G.; Guidi, G.C. Non-homogeneous separation of triglycerides, gamma-glutamyltransferase, C-reactive protein and lactate dehydrogenase after centrifugation of lithium-heparin tubes (2008), Clin. Chem. Lab. Med., 46, 1180-1182.
[Lippi 2007] Lippi, G.; Targher, G.; Montagnana, M.; Salvagno, G.L.; Guidi, G.C. Relationship between gamma-glutamyltransferase, lipids and lipoprotein(a) in the general population (2007), Clin. Chim. Acta, 384, 163-166.
[Fukushima 2008] Fukushima, Y.; Seo, T.; Hashimoto, N.; Higa, Y.; Ishitsu, T.; Nakagawa, K. Glutathione-S-transferase (GST) M1 null genotype and combined GSTM1 and GSTT1 null genotypes are risk factors for increased serum gamma-glutamyltransferase in valproic acid-treated patients (2008), Clin. Chim. Acta, 389, 98-102.
[Lee 2008a] Lee, M.Y.; Koh, S.B.; Koh, J.H.; Nam, S.M.; Shin, J.Y.; Shin, Y.G.; Kong, I.D.; Ryu, S.Y.; Lee, T.Y.; Park, J.K.; Chung, C.H. Relationship between gamma-glutamyltransferase and metabolic syndrome in a Korean population (2008), Diabet. Med., 25, 469-475.
[Andre 2007] Andre, P.; Balkau, B.; Vol, S.; Charles, M.A.; Eschwege, E.; Eschwege, E. gamma-Glutamyltransferase activity and development of the metabolic syndrome (International Diabetes Federation Definition) in middle-aged men and women: Data from the Epidemiological Study on the Insulin Resistance Syndrome (DESIR) cohort (2007), Diabetes Care, 30, 2355-2361.
[Botton 2007] Botton, J.; Heude, B.; Andre, P.; Bresson, J.L.; Ducimetiere, P.; Charles, M.A.; Charles, M.A. Relationship between gamma-glutamyltransferase and fat mass in a general population of 8-17 years old children. The FLVS II study (2007), Diabetes Metab., 33, 354-359.
[Kang 2007] Kang, Y.H.; Min, H.K.; Son, S.M.; Kim, I.J.; Kim, Y.K. The association of serum gamma glutamyltransferase with components of the metabolic syndrome in the Korean adults (2007), Diabetes Res. Clin. Pract., 77, 306-313.
[Iwasaki 2008] Iwasaki, T.; Yoneda, M.; Kawasaki, S.; Fujita, K.; Nakajima, A.; Terauchi, Y. Hepatic fat content-independent association of the serum level of gamma-glutamyltransferase with visceral adiposity, but not subcutaneous adiposity (2008), Diabetes Res. Clin. Pract., 79(1), e13-e14.
[Hashimoto 2008] Hashimoto, Y.; Futamura, A. Relationship between response of gamma-glutamyltransferase to alcohol consumption and levels of fasting plasma glucose (2008), Diabetes Res. Clin. Pract., 80, 469-472.
[Lee 2008b] Lee, D.H.; Steffes, M.W.; Jacobs, D.R. Can persistent organic pollutants explain the association between serum gamma-glutamyltransferase and type 2 diabetes? (2008), Diabetologia, 51, 402-407.
[Sattar 2008] Sattar, N.; Wannamethee, S.G.; Forouhi, N.G. Novel biochemical risk factors for type 2 diabetes: pathogenic insights or prediction possibilities? (2008), Diabetologia, 51, 926-940.
[Rinck 2007] Rinck, D.; Frieling, H.; Freitag, A.; Hillemacher, T.; Bayerlein, K.; Kornhuber, J.; Bleich, S. Combinations of carbohydrate-deficient transferrin, mean corpuscular erythrocyte volume, gamma-glutamyltransferase, homocysteine and folate increase the significance of biological markers in alcohol dependent patients (2007), Drug Alcohol Depend., 89, 60-65.
[Giommarelli 2008] Giommarelli, C.; Corti, A.; Supino, R.; Favini, E.; Paolicchi, A.; Pompella, A.; Zunino, F. Cellular response to oxidative stress and ascorbic acid in melanoma cells overexpressing gamma-glutamyltransferase (2008), Eur. J. Cancer, 44, 750-759.
[Lee 2008c] Lee, D.H.; Buijsse, B.; Steffen, L.; Holtzman, J.; Luepker, R.; Jacobs, D.R. Association between serum gamma-glutamyltransferase and cardiovascular mortality varies by age: the Minnesota Heart Survey (2008), Eur. J. Cardiovasc. Prev. Rehabil., 16, 16-20.
[Bidel 2008] Bidel, S.; Silventoinen, K.; Hu, G.; Lee, D.H.; Kaprio, J.; Tuomilehto, J. Coffee consumption, serum gamma-glutamyltransferase and risk of type II diabetes (2008), Eur. J. Clin. Nutr., 62, 178-185.
[Takigawa 2008] Takigawa, T.; Hibino, Y.; Kimura, S.; Yamauchi, H.; Wang, B.; Wang, D.; Ogino, K. Association between serum gamma-glutamyltransferase and oxidative stress related factors (2008), Hepatogastroenterology, 55, 50-53.
[Hu 2008] Hu, G.; Tuomilehto, J.; Pukkala, E.; Hakulinen, T.; Antikainen, R.; Vartiainen, E.; Jousilahti, P. Joint effects of coffee consumption and serum gamma-glutamyltransferase on the risk of liver cancer (2008), Hepatology, 48, 129-136.
[Heisterkamp 2008] Heisterkamp, N.; Groffen, J.; Warburton, D.; Sneddon, T.P. The human gamma-glutamyltransferase gene family (2008), Hum. Genet., 123, 321-332.
[Strasak 2008c] Strasak, A.M.; Pfeiffer, R.M.; Klenk, J.; Hilbe, W.; Oberaigner, W.; Gregory, M.; Concin, H.; Diem, G.; Pfeiffer, K.P.; Ruttmann, E.; Ulmer, H.; Ulmer, H. Prospective study of the association of gamma-glutamyltransferase with cancer incidence in women (2008), Int. J. Cancer, 123, 1902-1906.
[Emdin 2008] Emdin, M.; Passino, C.; Michelassi, C.; Donato, L.; Pompella, A.; Paolicchi, A. Additive prognostic value of gamma-glutamyltransferase in coronary artery disease (2008), Int. J. Cardiol., 136, 80-85.
[Yavuz 2008] Yavuz, B.B.; Yavuz, B.; Halil, M.; Cankurtaran, M.; Ulger, Z.; Cankurtaran, E.S.; Aytemir, K.; Ariogul, S. Serum elevated gamma glutamyltransferase levels may be a marker for oxidative stress in Alzheimers disease (2008), Int. Psychogeriatr., 20, 815-823.
[Caliskan 2007] Caliskan, M.; Erdogan, D.; Gullu, H.; Ciftci, O.; Yildirim, I.; Baycan, S.; Yildirir, A.; Muderrisoglu, H. Association between serum gamma-glutamyltransferase levels and coronary microvascular function in hypertensive patients (2007), J. Hypertens., 25, 2497-2503.
[Bergmann 2007] Bergmann, J.F.; Vrolijk, J.M.; van der Schaar, P.; Vroom, B.; van Hoek, B.; van der Sluys Veer, A.; de Vries, R.A.; Verhey, E.; Hansen, B.E.; Brouwer, J.T.; Janssen, H.L.; Schalm, S.W.; de Knegt, R.J. gamma-Glutamyltransferase and rapid virological response as predictors of successful treatment with experimental or standard peginterferon-alpha-2b in chronic hepatitis C non-responders (2007), Liver Int., 27, 1217-1225.
[Harasymiw 2007] Harasymiw, J.; Bean, P. The early detection of alcohol consumption (EDAC) test shows better performance than gamma-glutamyltransferase (GGT) to detect heavy drinking in a large population of males and females (2007), Med. Sci. Monit., 13, PI19-PI24.
[Simao 2008] Simao, A.N.; Dichi, J.B.; Barbosa, D.S.; Cecchini, R.; Dichi, I. Influence of uric acid and gamma-glutamyltransferase on total antioxidant capacity and oxidative stress in patients with metabolic syndrome (2008), Nutrition, 24, 675-681.
[Trachtenberg 2008] Trachtenberg, F.; Barregard, L.; McKinlay, S. The influence of urinary flow rate in children on excretion of markers used for assessment of renal damage: albumin, gamma-glutamyl transpeptidase, N-acetyl-beta-D-glucosaminidase, and alpha1-microglobulin (2008), Pediatr. Nephrol., 23, 445-456.
[Puukka 2007] Puukka, K.; Hietala, J.; Koivisto, H.; Anttila, P.; Bloigu, R.; Niemelae, O. Obesity and the clinical use of serum GGT activity as a marker of heavy drinking (2007), Scand. J. Clin. Lab. Invest., 67, 480-488.
[Souza 2008] Souza, J.F.; Longui, C.A.; Miorin, L.A.; Sens, Y.A. gamma-Glutamyltransferase activity in chronic dialysis patients and renal transplant recipients with hepatitis C virus infection (2008), Transplant. Proc., 40, 1319-1323.
[Wannamethee 2008] Wannamethee, S.G.; Lennon, L.; Shaper, A.G. The value of gamma-glutamyltransferase in cardiovascular risk prediction in men without diagnosed cardiovascular disease or diabetes (2008), Atherosclerosis, 201, 168-175.
[Franzini 2009] Franzini, M.; Corti, A.; Fornaciari, I.; Balderi, M.; Torracca, F.; Lorenzini, E.; Baggiani, A.; Pompella, A.; Emdin, M.; Paolicchi, A. Cultured human cells release soluble gamma-glutamyltransferase complexes corresponding to the plasma b-GGT (2009), Biomarkers, 14, 486-492.
[Demircan 2009] Demircan, S.; Yazici, M.; Durna, K.; Kilicaslan, F.; Demir, S.; Pinar, M.; Gulel, O. The importance of gamma-glutamyltransferase activity in patients with coronary artery disease (2009), Clin. Cardiol., 32, 220-225.
[Giommarelli 2009] Giommarelli, C.; Corti, A.; Supino, R.; Favini, E.; Paolicchi, A.; Pompella, A.; Zunino, F. Gamma-glutamyltransferase-dependent resistance to arsenic trioxide in melanoma cells and cellular sensitization by ascorbic acid (2009), Free Radic. Biol. Med., 46, 1516-1526.
[Claessen 2010] Claessen, H.; Brenner, H.; Drath, C.; Arndt, V. Gamma-glutamyltransferase and disability pension: a cohort study of construction workers in Germany (2010), Hepatology, 51, 482-490.
[King 2009] King, J.B.; West, M.B.; Cook, P.F.; Hanigan, M.H. A novel, species-specific class of uncompetitive inhibitors of gamma-glutamyl transpeptidase (2009), J. Biol. Chem., 284, 9059-9065.
[Corti 2009] Corti, A.; Duarte, T.L.; Giommarelli, C.; De Tata, V.; Paolicchi, A.; Jones, G.D.; Pompella, A. Membrane gamma-glutamyl transferase activity promotes iron-dependent oxidative DNA damage in melanoma cells (2009), Mutat. Res., 669, 112-121.
[Wickham 2011] Wickham, S.; West, M.; Cook, P.; Hanigan, M. Gamma-glutamyl compounds: Substrate specificity of gamma-glutamyl transpeptidase enzymes (2011), Anal. Biochem., 414, 208-214.
[West 2011] West, M.B.; Wickham, S.; Quinalty, L.M.; Pavlovicz, R.E.; Li, C.; Hanigan, M.H. Autocatalytic cleavage of human gamma-glutamyl transpeptidase is highly dependent on N-glycosylation at asparagine 95 (2011), J. Biol. Chem., 286, 28876-28888.
[Balakrishna 2014a] Balakrishna, S.; Prabhune, A. Gamma-glutamyl transferases: A structural, mechanistic and physiological perspective (2014), Front. Biol., 9, 51-65.
[Hanigan 2015] Hanigan, M.H.; Gillies, E.M.; Wickham, S.; Wakeham, N.; Wirsig-Wiechmann, C.R. Immunolabeling of gamma-glutamyl transferase 5 in normal human tissues reveals that expression and localization differ from gamma-glutamyl transferase 1 (2015), Histochem. Cell Biol., 143, 505-515.
[Fornaciari 2014] Fornaciari, I.; Fierabracci, V.; Corti, A.; Aziz Elawadi, H.; Lorenzini, E.; Emdin, M.; Paolicchi, A.; Franzini, M. Gamma-glutamyltransferase fractions in human plasma and bile: characteristic and biogenesis (2014), PLoS ONE, 9, e88532.
[Wisnewski 2016] Wisnewski, A.V.; Liu, J.; Nassar, A.F. In vitro cleavage of diisocyanate-glutathione conjugates by human gamma-glutamyl transpeptidase-1 (2016), Xenobiotica, 46, 726-732.
[Kamiyama 2016] Kamiyama, A.; Nakajima, M.; Han, L.; Wada, K.; Mizutani, M.; Tabuchi, Y.; Kojima-Yuasa, A.; Matsui-Yuasa, I.; Suzuki, H.; Fukuyama, K.; Watanabe, B.; Hiratake, J. Phosphonate-based irreversible inhibitors of human gamma-glutamyl transpeptidase (GGT). GGsTop is a non-toxic and highly selective inhibitor with critical electrostatic interaction with an active-site residue Lys562 for enhanced inhibitory activity (2016), Bioorg. Med. Chem., 24, 5340-5352 .
[Watanabe 2017] Watanabe, B.; Tabuchi, Y.; Wada, K.; Hiratake, J. Synthesis and evaluation of the inhibitory activity of the four stereoisomers of the potent and selective human gamma-glutamyl transpeptidase inhibitor GGsTop (2017), Bioorg. Med. Chem. Lett., 27, 4920-4924 .
[Milito 2019] Milito, A.; Brancaccio, M.; Lisurek, M.; Masullo, M.; Palumbo, A.; Castellano, I. Probing the interactions of sulfur-containing histidine compounds with human gamma-glutamyl transpeptidase (2019), Mar. Drugs, 17, 650 .